Gluconeogenesis in Escherichia coli (strain K12 / MC4100 / BW2952)

Class: Carbohydrate biosynthesis

Member: Phosphoenolpyruvate carboxykinase (ATP), gene pckA (BWG_3094), UniProt C4ZUQ8, EC 4.1.1.49
  oxaloacetate + ATP = phosphoenolpyruvate + ADP + CO2 [RHEA:18617]
  Cofactors: Mn(2+)
  Location: Cytoplasm
  Evidence for the pathway: by sequence model
Member: Glucose-6-phosphate isomerase, gene pgi (BWG_3681), UniProt C5A0W2, EC 5.3.1.9
  alpha-D-glucose 6-phosphate = beta-D-fructose 6-phosphate [RHEA:11816]
  Location: Cytoplasm
  Function: Catalyzes the reversible isomerization of glucose-6-phosphate to fructose-6-phosphate.
  Evidence for the pathway: by sequence model
